Organism: Homo sapiens

Steps in order:

(1) EPHAs bind EFNAs
Reaction: EFNAs + EPHAs => EPHAs:EFNAs
Compartment: plasma membrane
The first step in the initiation of EPH-mediated signaling is the high affinity interaction between EPH receptors and ephrin (EFN) ligands of the same subclass located on closely opposed cell surfaces. Membrane bound EPHs bind to EFNs with high affinity and this results in the development of close contacts between the cells. This association between EPHs and EFNs on opposing cells is called trans-interaction and this close contact is required for signaling. This high affinity interaction usually result in contact-mediated repulsion. With some exceptions, the EPH receptor A-subclass (EPHA1-A8, A10) bind to the A-class ephrins (EFNA1-A4, A6). EPH and EFN initially form a 1:1 high affinity heterodimer, where ephrin inserts its extended loop into a channel at the surface of the receptor (Himanen et al. 2007, Himanen & Nikolov 2003, Himanen et al. 2001).
Where:
  EFNAs = any of EFNA1, EFNA2, EFNA3, EFNA4, EFNA5(21-203)
  EPHAs = any of EPHA10, EphA2, EPHA3, EPHA4, EPHA5, EPHA6, EPHA7, EPHA8, EphA1
  EPHAs:EFNAs = complex of EFNAs, EPHAs
References, PMID: 19525919, 11780069, 12495863, 17928214
Follows, from another pathway: Expression of EPHA1
Next: step 3

(2) EPHBs bind EFNBs
Reaction: EPHBs + EFNBs => EPHBs:EFNBs
Compartment: plasma membrane
The first step in the initiation of EPH-mediated signaling is the high affinity interaction between EPH receptors and ephrin (EFN) ligands of the same subclass located on closely opposed cell surfaces. Membrane bound EPHs bind to EFNs with high affinity and this results in the development of close contacts between the cells. This association between EPHs and EFNs on opposing cells is called trans-interaction and this close contact is required for signaling. This high affinity interaction usually result in contact-mediated repulsion. With some exceptions, B-type EPH receptors (EPHB1-B6) interact with the B-subclass ephrins (EFNB1-B3). EPH and EFN initially form a 1:1 high affinity heterodimer, where EFN inserts its extended loop into a channel at the surface of the receptor (Himanen et al. 2007, Himanen & Nikolov 2003, Himanen et al. 2001).
Where:
  EPHBs = any of EPHB1, EPHB2, EPHB3, EPHB4, EPHB6
  EFNBs = any of EFNB1, EFNB2, EFNB3
  EPHBs:EFNBs = complex of EPHBs, EFNBs
References, PMID: 11780069, 12495863, 17928214
Next: step 3

(3) EPH:EFN dimers tetramerise
Reaction: 2 EPHAs:EFNAs,EPHBs:EFNBs => EPH-EFN dimers
Compartment: plasma membrane
Two class A or B EPH:EFN complexes dimerise to form a 2:2 tetramer, forming a ring-like structure, in which each receptor interacts with two ligands and each ligand with two receptors (Himanen et al. 2001). In the tetrameric form the molecules are arranged so that the C-termini of both ligands are located on one side, and the C-termini of the receptors on the other (Himanen & Nikolov 2003).
Where:
  EPHAs:EFNAs,EPHBs:EFNBs = any of EPHAs:EFNAs, EPHBs:EFNBs
  EPH-EFN dimers = any of EPHA:EFNA dimers, EPHB:EFNB dimers
  EPHA:EFNA dimers = complex of 2 EPHAs:EFNAs
  EPHB:EFNB dimers = complex of 2 EPHBs:EFNBs
References, PMID: 11780069, 12495863
Next: step 4

(4) EPH:EFN tetramers oligomerise
Reaction: 3 EPHAs:EFNAs,EPHBs:EFNBs + EPH-EFN dimers => EPH-ephrin oligomers
Compartment: plasma membrane
The effective activation of the EPH kinase domain requires oligomerisation of EPH receptors and ephrins (EFNs) (Davis et al. 1994). Tetrameric EPH:EFN complexes aggregate into higher-ordered EPH:EFN clusters through several low-affinity EPH:EPH and EFN:EFN interactions, which may be responsible for EPH:EFN signaling (Stein et al. 1998, Pabbisetty et al. 2007).
Where:
  EPH-ephrin oligomers = any of EPHA:EFNA oligomers, EPHB:EFNB oligomers
References, PMID: 17322526, 9499402, 7973638
Next: step 5

(5) EPH receptors autophosphorylate
Reaction: 2 ATP [cytosol] + EPH-ephrin oligomers [plasma membrane] => 2 ADP [cytosol] + p-EPH:ephrin oligomers [plasma membrane]
Catalyst: EPH-ephrin oligomers [plasma membrane], protein tyrosine kinase activity (EC 2.7.10.2)
Following ligand binding, EPH signaling is initiated through autophosphorylation. The cytoplasmic domain of EPH receptors can be divided into four functional units; the juxtamembrane region, a tyrosine kinase domain, a sterile alpha-motif (SAM) and a PDZ-domain binding motif. Multiple in vivo tyrosine phosphorylation sites were identified in the juxtamembrane region, kinase domain, and carboxy-terminal tail of EPH receptors. EPH receptors transduce forward signals into the cell through phosphorylation of these tyrosine (Y) residues. Two autophosphorylation sites within the juxtamembrane region (example phosphorylation sites being Y596 and 602 on EPHA4 and Y596 and 602 on EPHB2), and a Y residue within the kinase domain activation segment are identified as the key phosphorylation sites required for the catalytic activity of these EPH receptors. These Y residues are remarkably conserved between the EPHA and EPHB receptors. Substitution of these conserved Y residues in full-length EPHB2 leads to a reduction in ligand-induced kinase activity and EFN-stimulated tyrosine phosphorylation, suggesting that juxtamembrane Y residues may serve a regulatory function in addition to acting as docking sites for downstream targets. These autophosphorylated residues have been shown to interact with a number of proteins including Ras GTPase-activating protein (RasGAP), the p85 subunit of phosphatidylinositol 3-kinase, Src family kinases, the adapter protein NCK, and SHEP-1 (Binns et al. 2000).
Where:
  p-EPH:ephrin oligomers = any of p-EPHA:EFNA oligomers, p-EPHB:EFNB oligomers
References, PMID: 8622893, 10848605, 9233798
Next: step 6
Leads on, in another pathway, to: p-EPHB phosphorylates SDC2; EPHB binds p120-RasGAP; EPHB2 binds KALRN; EPHB binds ITSN1

(6) p-EPHs bind SRC,FYN,YES,LYN
Reaction: SRC,FYN,YES,LYN [cytosol] + p-EPH:ephrin oligomers [plasma membrane] => p-EPH:ephrin oligomers:SRC,FYN,YES1,LYN [plasma membrane]
Src family kinases (SFKs) are one of the important components of EPH receptor-mediated axon guidance. Inhibition of SFK-mediated phosphorylation in retinal axons, abolishes EPHA-mediated repulsion in stripe and growth cone collapse assays (Knoll & Drescher 2004). Several members of the Src family, including SRC, FYN, LYN and YES, are expressed widely in the same places as EPH receptors. Autophosphorylated tyrosines in the juxtamembrane region of the EPH receptors have been shown to be critical for the association of the SRC and FYN SH2 domain (Ellis et al. 1996, Zisch et al. 1998). These SFKs are involved in the phosphorylation of RhoGEF ephexin1 and cortactin (Knoll & Drescher 2004). This event is deduced on the basis of experimental evidence from chicken assay studies (Knoll & Drescher 2004).
Specifically, activated EPHA4 was shown to form a complex with FYN and LYN kinases (Prevost et al. 2002).
Where:
  SRC,FYN,YES,LYN = any of Fyn, SRC-1, YES1, LYN
  p-EPH:ephrin oligomers:SRC,FYN,YES1,LYN = complex of SRC,FYN,YES,LYN, p-EPH:ephrin oligomers
References, PMID: 12084815, 15254079, 8622893, 9632142
Leads on, in another pathway, to: EPHBs bind NMDARs

Members (sub-pathways included) (92): ACTB, ACTG1, ACTR2, ACTR3, ADAM10, AP2A1, AP2A2, AP2B1, AP2M1, AP2S1, APH1A, APH1B, ARHGEF28, ARHGEF7, ARPC1A, ARPC1B, ARPC2, ARPC3, ARPC4, ARPC5, CDC42, CFL1, CLTA, CLTB, CLTC, CLTCL1, DNM1, EFNA1, EFNA2, EFNA3, EFNA4, EFNA5, EFNB1, EFNB2, EFNB3, EPHA1, EPHA10, EPHA2, EPHA3, EPHA4, EPHA5, EPHA6, EPHA7, EPHA8, EPHB1, EPHB2, EPHB3, EPHB4, EPHB6, FYN, GIT1, GRIN1, GRIN2B, HRAS, ITSN1, KALRN, LIMK1, LIMK2, LYN, MMP2, MMP9, MYH10, MYH11, MYH14, MYH9, MYL12A, MYL12B, MYL6, MYL9, NCK2, NCSTN, NGEF, PAK1, PAK2, PAK3, PSEN1, PSEN2, PSENEN, PTK2, RAC1, RASA1, RHOA, ROCK1, ROCK2, SDC2, SDCBP, SRC, TIAM1, VAV2, VAV3, WASL, YES1

Name of the pathway: EPH-Ephrin signaling
Reactome R-HSA-2682334; GO: ephrin receptor signaling pathway (GO:0048013)

Part of: Axon guidance
Contains the pathways:
- EPHA-mediated growth cone collapse
- Ephrin signaling
- EPHB-mediated forward signaling
- EPH-ephrin mediated repulsion of cells

During the development process cell migration and adhesion are the main forces involved in morphing the cells into critical anatomical structures. The ability of a cell to migrate to its correct destination depends heavily on signaling at the cell membrane. Erythropoietin producing hepatocellular carcinoma (EPH) receptors and their ligands, the ephrins (EPH receptors interacting proteins, EFNs), orchestrates the precise control necessary to guide a cell to its destination. They are expressed in all tissues of a developing embryo and are involved in multiple developmental processes such as axon guidance, cardiovascular and skeletal development and tissue patterning. In addition, EPH receptors and EFNs are expressed in developing and mature synapses in the nervous system, where they may have a role in regulating synaptic plasticity and long-term potentiation. Activation of EPHB receptors in neurons induces the rapid formation and enlargement of dendritic spines, as well as rapid synapse maturation (Dalva et al. 2007). On the other hand, EPHA4 activation leads to dendritic spine elimination (Murai et al. 2003, Fu et al. 2007).
EPH receptors are the largest known family of receptor tyrosine kinases (RTKs), with fourteen total receptors divided into either A- or B-subclasses: EPHA (1-8 and 10) and EPHB (1-4 and 6). EPH receptors can have overlapping functions, and loss of one receptor can be partially compensated for by another EPH receptor that has similar expression pattern and ligand-binding specificities. EPH receptors have an N-terminal extracellular domain through which they bind to ephrin ligands, a short transmembrane domain, and an intracellular cytoplasmic signaling structure containing a canonical tyrosine kinase catalytic domain as well as other protein interaction sites. Ephrins are also sub-divided into an A-subclass (A1-A5), which are tethered to the plasma membrane by a glycosylphosphatidylinositol (GPI) anchor, and a B-subclass (B1-B3), members of which have a transmembrane domain and a short, highly conserved cytoplasmic tail lacking endogenous catalytic activity. The interaction between EPH receptors and its ligands requires cell-cell interaction since both molecules are membrane-bound. Close contact between EPH receptors and EFNs is required for signaling to occur. EPH/EFN-initiated signaling occurs bi-directionally into either EPH- or EFN-expressing cells or axons. Signaling into the EPH receptor-expressing cell is referred as the forward signal and signaling into the EFN-expressing cell, the reverse signal. (Dalva et al. 2000, Grunwald et al. 2004, Davy & Robbins 2000, Cowan et al. 2004)
References, PMID: 17143272, 22120527, 14699416, 18281458, 11136979, 17299456, 12496762, 15223333